Pathway figure: PPP, which branches out from glycolysis at the first committed stage of glucose metabolism, is required for nucleotide synthesis in cancer cells
Paper: Dysregulated metabolic enzymes and metabolic reprogramming in cancer cells. Annapoorna Sreedhar, et al. Biomed Rep. 2018 Jan;8(1):3-10. PMC5772474, F3

Caption: PPP, which branches out from glycolysis at the first committed stage of glucose metabolism, is required for nucleotide synthesis in cancer cells. Numerous enzymes of the PPP are associated with various types of cancer. PPP, pentose phosphate pathway; GLUT, glucose transporter; G6PDH, glucose 6-phosphate dehydrogenase; 6PGDH, 6-phosphogluconate dehydrogenase; RuPE, ribulose-5-phosphate-3-epimerase; RPI, ribose-5-phosphate isomerase.
